Possible Homo sapiens genes, matched automatically to the figure's text: GMPPB, GMPPA, GPI, MPI, PMM1, PMM2

Caption: OncoboxPD visualization of GDP-mannose biosynthesis molecular pathway. Nodes correspond to pathway participants. Color reflects node activation according to color scale on the bottom. For this example, thyroid papillary cancer sample 5 RNA sequencing profile was normalized on six healthy thyroid samples from ANTE collection . Nodes that don’t correspond to known gene products are shown grey because for them no CNR value can be calculated. Auxiliary central nodes of biochemical reactions (BR) have rhombic shape and are filled in black. Ovals denote gene products, octagons - metabolites. Green arrows denote activating interactions. The figure can be found following the path: result file in Folders (“example” with green icon) ->sample TC15 in Sample table-> Pathway activation level tab-> De novo triacylglycerol biosynthesis pathway -> static graph. (For interpretation of the references to color in this figure legend, the reader is referred to the web version of this article.)
Paper: OncoboxPD: human 51 672 molecular pathways database with tools for activity calculating and visualization. Marianna A. Zolotovskaia, et al. Comput Struct Biotechnol J. 2022;20:2280-2291. PMC9120235, F5
Pathway figure: OncoboxPD: human 51 672 molecular pathways database with tools for activity calculating and visualization
